Caption: NGAL: neutrophil gelatinase-associated lipocalin; MMP9: matrix metalloproteinase 9; NGAL-R: NGAL receptor; ErbB-2: v-Erb-B2 Avian Erythroblastic Leukemia Viral Oncogene Homolog = HER2; TNF-α: Tumor Necrosis Factor Alpha; IL-17: interleukin-17; IL-1β: interleukin-1 beta; FAK: focal adhesion kinase; NF-κB: nuclear factor kappa B cells; IκBζ: Inhibitor of NF-κB zeta subunit; HIF-1α: hypoxia inducible factor 1 alpha; VEGF: vascular endothelial growth factor. Fe++: Ferrous iron; Green lines with arrows indicate activation of pathway, red lines with blocked ends indicate inhibition of pathway, blue lines indicate transcriptional activation and additional events.
Paper: Roles of neutrophil gelatinase-associated lipocalin (NGAL) in human cancer. Saverio Candido, et al. Oncotarget. 2014 Mar;5(6):1576-1594. PMC4039233, Figure 2
Pathway figure: Roles of neutrophil gelatinase-associated lipocalin (NGAL) in human cancer
